myh11a (ZFIN:ZDB-GENE-050531-1)
GO-CAM causal activity model. Organism: Danio rerio.

Annotated activities:
- myh11a acts causally upstream of or within reactive oxygen species metabolic process [PMID 22973180]
- myh11a acts causally upstream of or within heart contraction [PMID 26893369]
- myh11a acts causally upstream of or within digestive tract morphogenesis [PMID 15866162]
- myh11a acts causally upstream of or within regulation of polarized epithelial cell differentiation [PMID 15866162]
- myh11a acts causally upstream of or within digestive tract development [PMID 9007252]
- myh11a acts causally upstream of or within blood circulation [PMID 26893369]